Organism: Mannheimia succiniciproducens (strain KCTC 0769BP / MBEL55E)

Sub-pathway: GMP from guanine
Step 1 of 1: Xanthine-guanine phosphoribosyltransferase, gene gpt (MS2117), UniProt Q65QN6, EC 2.4.2.-, 2.4.2.22
  guanine + 5-phospho-alpha-D-ribose 1-diphosphate => GMP + diphosphate [RHEA:25424]
  xanthine + 5-phospho-alpha-D-ribose 1-diphosphate => XMP + diphosphate [RHEA:10800]
  hypoxanthine + 5-phospho-alpha-D-ribose 1-diphosphate => IMP + diphosphate [RHEA:17973]
  Cofactors: Mg(2+)
  Location: Cell inner membrane; Peripheral membrane protein
  Function: Purine salvage pathway enzyme that catalyzes the transfer of the ribosyl-5-phosphate group from 5-phospho-alpha-D-ribose 1-diphosphate (PRPP) to the N9 position of the 6-oxopurines guanine and xanthine to form the corresponding ribonucleotides GMP (guanosine 5'-monophosphate) and XMP (xanthosine 5'-monophosphate), with the release of PPi. To a lesser extent, also acts on hypoxanthine.
  Evidence for the pathway: by sequence model

Pathway: GMP biosynthesis via salvage pathway (purine metabolism) in Mannheimia succiniciproducens (strain KCTC 0769BP / MBEL55E).
